EC 5.3.1.34: D-erythrulose 4-phosphate isomerase

Class: Isomerases (EC 5.-.-.-) > Intramolecular oxidoreductases (EC 5.3.-.-) > Interconverting aldoses and ketoses (EC 5.3.1.-)
Reaction catalysed:
- D-erythrulose 4-phosphate = D-erythrose 4-phosphate
Rhea reactions: D-erythrulose 4-phosphate = D-erythrose 4-phosphate (RHEA:48784)
Comments:
- The enzyme, characterized from the pathogenic bacterium Brucella abortus, which causes brucellosis in livestock, participates in erythritol catabolism.
Pathways recorded on its proteins:
- Carbohydrate metabolism; erythritol degradation (3)
- Carbohydrate metabolism; D-threitol degradation (2)
- Carbohydrate metabolism (2)
- Carbohydrate metabolism; L-threitol degradation (1)

Swiss-Prot proteins (5 in 4 organisms):
- Brucella abortus (strain 2308): eryI (Q9ZB26)
- Mycolicibacterium smegmatis (strain ATCC 700084 / mc(2)155) (Mycobacterium smegmatis): derI1 (A0QXE5), derI2 (A0R757)
- Pectobacterium atrosepticum (strain SCRI 1043 / ATCC BAA-672) (Erwinia carotovora subsp. atroseptica): derI (Q6D8V9)
- Rhizobium rhizogenes (strain K84 / ATCC BAA-868) (Agrobacterium radiobacter): derI (B9JN19)
